Pathway figure: Biphasic regulation of IL-6 expression by TET2
Paper: TET2 in epigenetic control of immune cells: Implications for inflammatory responses and age-related pathologies. Tomasz Obrebski, et al. J Biol Chem. 2026 Mar;302(3). PMC12972976, F5
Possible Homo sapiens genes, matched automatically to the figure's text: HDAC4, HDAC6, HDAC1, HDAC3

Caption: Biphasic regulation of IL-6 expression by TET2. Both the canonical and noncanonical activities of TET2 regulate IL-6 expression. The canonical activity of TET2, leading to the removal of cytosine methylation, facilitates IL6 transcription in the acute phase of inflammation. By contrast, in the phase of inflammation resolution, noncanonical function of TET2 contributes to histone deacetylation by HDAC and IL-6 expression silencing. In both phases, TET2 is recruited to the DNA by various components of the NF-κB pathway. HDAC, histone deacetylase; IL-6, interleukin 6; TET2, ten–eleven translocation 2
